Viroporin-3 Superfamily (Transporter Classification Database)

1.A.65 - The Coronavirus Viroporin E Protein (Viroporin E) Family
1.A.99 - The Infectious Bronchitis Virus Envelope Small Membrane Protein E (IBV-E) Family
1.A.116 - The Pore-forming Porcine Reproductive and Respiratory Syndrome Virus Viroporin (PRRSV) Family